An enzyme

[Reaction]
octanoyl-CoA + 2-O-[alpha-D-glucopyranosyl-(1->6)-alpha-D-glucopyranosyl]-D-glycerate = CoA + 2-O-[6-O-octanoyl-alpha-D-glucopyranosyl-(1->6)-alpha-D-glucopyranosyl]-D-glycerate

[Reactions in KEGG]
Octanoyl-CoA + 2-O-[alpha-D-Glucopyranosyl-(1->6)-alpha-D-glucopyranosyl]-D-glycerate <=> CoA + 2-O-[6-O-Octanoyl-alpha-D-glucopyranosyl-(1->6)-alpha-D-glucopyranosyl]-D-glycerate (R12159)

[Substrates]
octanoyl-CoA; 2-O-[alpha-D-glucopyranosyl-(1->6)-alpha-D-glucopyranosyl]-D-glycerate

[Products]
CoA; 2-O-[6-O-octanoyl-alpha-D-glucopyranosyl-(1->6)-alpha-D-glucopyranosyl]-D-glycerate

The enzyme described above: diglucosylglycerate octanoyltransferase
EC 2.3.1.273
Class: Transferases > Acyltransferases > Transferring groups other than aminoacyl groups
Systematic name: octanoyl-CoA:2-O-[alpha-D-glucopyranosyl-(1->6)-alpha-D-glucopyranosyl]-D-glycerate octanoyltransferase
Also called: octT (gene name); DGG octanoyltransferase

[Comment]
The enzyme, characterized from mycobacteria, is involved in the biosynthesis of methylglucose lipopolysaccharide (MGLP). The enzyme can also act on 2-O-(alpha-D-glucopyranosyl)-D-glycerate, but with lower activity.

[Orthologs]
diglucosylglycerate octanoyltransferase (octT, K22797)

[History]
EC 2.3.1.273 created 2018

[References]
Maranha A et al. Octanoylation of early intermediates of mycobacterial methylglucose lipopolysaccharides. Sci Rep 5:13610 (2015) PMID:26324178
